Models of Hippo pathway in fly and mammals
Disease implication of hyper-Hippo signalling. Shu-Ping Wang, et al. Open Biol. 2016 Oct;6(10):160119. PMC5090056, Figure 1

Models of Hippo pathway in fly and mammals. A simplified version of Hippo pathway regulation is shown here. In both Drosophila and mammals, when Yki/YAP/TAZ is relieved from inhibition through phosphorylation-dependent or independent mechanisms, its nuclear translocation then drives target gene expression in regulation of cellular proliferation, apoptosis and differentiation. The phosphorylation mechanism relies on the core kinase cascade including Hpo/MST, Wts/LATS, Sav/SAV1 and Mats/MOB1. In Drosophila, the FERM domain protein Ex has been shown to physically associate with Yki and block its nuclear translocation. Similarly, in mammals, the adherens protein AMOT and CRB3 complex inhibit target gene expression via sequestering YAP/TAZ in cytoplasm.

Automatic matches of the figure's words to Homo sapiens gene names (unchecked): CRB3, AMOT, PATJ, NF2, MST1, SAV1, MOB1B, MOB1A, LATS1, LATS2
